RNA Polymerase III Transcription Initiation From Type 1 Promoter

Organism: Homo sapiens
Source: Reactome R-HSA-76061

The type 1 promoters recruit TFIIIA, the founding member of the C2H2 zinc finger family of DNA-binding proteins (Engelke et al., 1980; Sakonju et al., 1981). The binding of TFIIIA then allows the binding of TFIIC (Lassar et al., 1983), a complex consisting of five subunits (which differs from the six subunits in S. cerevisiae) in human cells and S. pombe. Once the DNA/TFIIIA/TFIIIC complex is formed, Brf1-TFIIIB joins the complex and this in turn allows the recruitment of RNA polymerase III (Bieker et al., 1985; Setzer and Brown, 1985).
Evidence (PubMed): 7226225, 6153931, 3967290, 3972795, 6356356

Parent pathway: RNA Polymerase III Transcription Initiation

Steps in order:

(1) Binding of TFIIIA To type 1 Promoter
Reaction: GTF3A + DNA with RNA Polymerase III Type 1 Closed Promoter => TFIIIA:Type 1 Promoter complex
Location: nucleoplasm
TFIIIA contains nine C2H2 zinc fingers (Arakawa et al., 1995). It binds to both the ICR region of the 5S RNA genes and to 5S RNA to form the 7S storage ribonucleoprotein particle (Pelham and Brown, 1980). Upon TFIIIA binding to the 5S gene, the TFIIIA zinc fingers are aligned over the length of the ICR with the C-terminal zinc fingers in proximity to the 5 end, and the N-terminal zinc fingers in proximity to the 3 end, of the ICR. Zinc fingers 1-3 contact the C block within the ICR and have been reported to contribute most of the binding energy of the full-length protein (Clemens et al., 1992). However, TFIIIA fragments containing zinc fingers 4-9 bind to the A block and intermediate element within the ICR with affinities close to those of the full-length protein. This and other observations suggest that simultaneous binding by all nine TFIIIA zinc fingers requires energetically unfavorable distortions within the DNA, the protein, or both (Kehres et al., 1997).
Where:
  TFIIIA:Type 1 Promoter complex = complex of GTF3A, DNA with RNA Polymerase III Type 1 Closed Promoter
Evidence (PubMed): 9242690, 7789179, 7001457, 1438283
Followed by: step 2

(2) Binding of TFIIIC to TFIIIA:Type I Promoter complex
Reaction: TFIIIA:Type 1 Promoter complex + TFIIIC => TFIIIC:TFIIIA:Type I Promoter Complex
Location: nucleoplasm
Proteolytic and scanning electron microscopy studies indicate that S. cerevisiae TFIIIC consists of two globular domains separated by a flexible linker, one of which, designated tau B, binds strongly to the B box, and the other, designated tau A, binds weakly to the A box, of type 2 promoters (Schultz et al., 1989). DNA footprinting and protein-protein interaction studies (Hsieh et al., 1999a; Hsieh et al., 1999b; Kovelman and Roeder, 1992; Shen et al., 1996; Yoshinaga et al., 1989) support the models shown in the figure. The components of Brf1-TFIIIB (see TFIIIB entries) are shown in grey, and TFIIIA is shown in blue. Sites of strong protein-DNA cross-linking are indicated by small ovals. Black and grey rectangles show protein-protein contacts observed in human and S. cerevisiae TFIIIC subunits, respectively. The general arrangement of the TFIIIC subunits on type 1 and 2 promoters is strikingly similar (Bartholomew et al., 1990; Braun et al., 1992a).
On type 1 promoters, S. cerevisiae TFIIIA cross-links strongly to the A box and more weakly over most of the gene, suggesting that it extends over most of the gene (Braun et al., 1992a). Tfc3 is shifted downstream as compared to its position in the tRNA gene, with a main cross-link at the 3 end of the C box and another one further downstream. The Tfc6 subunit cross-links at the end of the gene, like in type 2 genes. There is no indication that the Tfc7 subunit contacts DNA in type 1 genes, but the Tfc1 subunit cross-links strongly upstream of the A box. The Tfc4 subunit crosslinks to sites around and upstream of the start site of transcription (Braun et al., 1992a).
Numerous protein-protein contacts between various TFIIIC subunits have been described, which are symbolized by small rectangles in the figure. The black rectangles indicate contacts identified with human TFIIIC subunits, the grey rectangles with S. cerevisiae TFIIIC subunits. Thus, Tfc7 interacts directly with Tfc1 (Manaud et al., 1998). TTFIIIC90 interacts with TFIIIC220, TFIIIC110, and TFIIIC63 (Hsieh et al., 1999). TFIIIC102 interacts with TFIIIC63 (Hsieh et al., 1999). Various TFIIIC subunits also interact directly with Brf1-TFIIIB subunits, as shown in the figure. These protein-protein contacts are discussed below.
Where:
  TFIIIC = complex of GTF3C4, GTF3C3, GTF3C5, GTF3C2, GTF3C1, GTF3C6
  TFIIIC:TFIIIA:Type I Promoter Complex = complex of GTF3A, TFIIIC, DNA with RNA Polymerase III Type 1 Closed Promoter
Evidence (PubMed): 10523658, 1447193, 2684647, 10373544
Followed by: step 3

(3) Binding of TFIIIB to TFIIIC:TFIIIA:Type I Promoter complex
Reaction: TFIIIB-Type 1 and 2 Promoter Selective Complex + TFIIIC:TFIIIA:Type I Promoter Complex => TFIIIB:TFIIIC:TFIIIA:Type 1 Promoter Complex
Location: nucleoplasm
The recruitment of Brf1-TFIIIB to type 1 and 2 promoters has been intensively studied in S. cerevisiae (Joazeiro et al., 1996). The Tfc4 subunit of TFIIIC, which protrudes upstream of the transcription start site (Bartholomew et al., 1990), can interact with the Brf1 subunit of Brf1-TFIIIB (Moir et al., 1997). The Tfc4 subunit, which contains 11 copies of the tetratricopeptide repeat (TPR), appears to undergo conformational changes during binding that promote association with ScBrf1 and accommodate variable placements of TFIIIB (Moir et al., 1997). As shown in the figure, a number of protein-protein associations involving both S. cerevisiae and human TFIIIC and TFIIIB subunits have been described, which may participate in the recruitment of TFIIIB to type 1 and 2 promoters. Thus, Tfc8 has been show to interact with Bdp1 and TBP, and the corresponding human protein TFIIIC90 with Brf1 (Hsieh et al., 1999); Tfc4 with Brf1 and Bdp1, and the corresponding human protein TFIIIC102 with Brf1 and TBP (Hsieh et al., 1999); and the human protein TFIIIC63 with Brf1 and TBP (Hsieh et al., 1999).
Where:
  TFIIIB-Type 1 and 2 Promoter Selective Complex = complex of TBP, BRF1, BDP1
  TFIIIB:TFIIIC:TFIIIA:Type 1 Promoter Complex = complex of TFIIIB-Type 1 and 2 Promoter Selective Complex, TFIIIC:TFIIIA:Type I Promoter Complex
Evidence (PubMed): 2303478, 10523658, 11684692, 10373544, 8598299
Followed by: step 4

(4) Recruitment of RNA polymerase III to TFIIIB:TFIIIC:TFIIIA:Type 1 Promoter Complex
Reaction: TFIIIB:TFIIIC:TFIIIA:Type 1 Promoter Complex + RNA Polymerase III Holoenzyme => RNA polymerase III:TFIIIB:TFIIIC:TFIIIA:Type 1 Promoter Complex
Location: nucleoplasm
Cross-linking experiments performed in the yeast system have shown that within the transcription initiation complex, eight RNA polymerase III subunits can be cross-linked to DNA (Bartholomew et al., 1993). The C34 subunit, which is known to be required specifically for transcription initiation but not elongation (Wang and Roeder, 1997; Werner et al., 1993), maps the furthest upstream of the transcription start site, in close proximity to Brf1-TFIIIB (Bartholomew et al., 1993). Indeed, this subunit interacts with Brf1 (Khoo et al., 1994; Werner et al., 1993). The figure illustrates this and other protein-protein contacts involving RNA polymerase III subunits and either TFIIIC or Brf1-TFIIIB subunits. The contacts identified with S. cerevisiae proteins are indicated by stippled arrows, those identified with human protein by solid arrows. Both the S. cerevisiae RNA polymerase III subunits C53 and ABC10a interact with Tfc4 ( 1999; Flores et al., 1999), and both C17 and C34 interact with Brf1. The human subunit RPC62 interacts with TIIIC63, and RPC39 with the TFIIIC subunits TFIIIC90 and TFIIIC63 (Hsieh et al., 1999a) and the Brf1-TFIIIB subunits Brf1 and TBP (Wang and Roeder, 1997). The contacts between RNA polymerase III and TFIIIC subunits are not absolutely required for transcription in vitro with the S. cerevisiae system, in which TFIIIC can be stripped from the DNA after assembly of TFIIIB without compromising transcription (Kassavetis et al., 1990) or, indeed, where transcription can be performed in the absence of TFIIIC on TATA box-containing promoters (Kassavetis et al., 1995). Nevertheless, they may contribute to the recruitment of RNA polymerase III in vivo.
Where:
  RNA Polymerase III Holoenzyme = complex of POLR1D, POLR2H, POLR2E, POLR2L, POLR2K, POLR3K, POLR3A, POLR1C, HsRPC6:HsRPC3:HsRPC7, POLR3B, HsRPC4:HsRPC5, POLR2F, HsRPC8:HsRPC9
  HsRPC6:HsRPC3:HsRPC7 = complex of POLR3F, POLR3C, RPC7/RPC7-like
  RPC7/RPC7-like = any of POLR3G, POLR3GL
  HsRPC4:HsRPC5 = complex of POLR3D, POLR3E
  HsRPC8:HsRPC9 = complex of POLR3H, CRCP
  RNA polymerase III:TFIIIB:TFIIIC:TFIIIA:Type 1 Promoter Complex = complex of TFIIIB:TFIIIC:TFIIIA:Type 1 Promoter Complex, RNA Polymerase III Holoenzyme
Evidence (PubMed): 9171375, 7568218, 2404611, 1946469, 7995525, 19896182, 9312031, 8407894, 8423814
Followed by: step 5

(5) RNA Polymerase III Promoter Opening at Type 1 Promoters
Reaction: RNA polymerase III:TFIIIB:TFIIIC:TFIIIA:Type 1 Promoter Complex => RNA polymerase III:TFIIIB:TFIIIC:TFIIIA:Type 1 Open Promoter Complex
Location: nucleoplasm
Pol III initiation complexes open the promoter spontaneously. Indeed, this is the general case for DNA-dependent RNA polymerases. Only pol II, with its requirement for TFIIH-directed and ATP-dependent promoter opening is exceptional. TFIIH introduces a layer of mechanism that is not in the repertoire of any other transcriptase. Thus, it is pol III-mediated transcription that is, from a mechanistic perspective, most directly comparable with archaeal and also bacterial transcription.
As promoter opening has been analyzed only in the S. cerevisiae this event is Inferred from the homologous pathway in yeast.
Where:
  RNA polymerase III:TFIIIB:TFIIIC:TFIIIA:Type 1 Open Promoter Complex = complex of TFIIIB-Type 1 and 2 Promoter Selective Complex, RNA Polymerase III Holoenzyme, GTF3A, TFIIIC, DNA with RNA Polymerase III Type 1 Open Promoter
Leads on, in another pathway, to: RNA Polymerase III Abortive Initiation At Type 1 Open Promoters (in RNA Polymerase III Abortive And Retractive Initiation); RNA Polymerase III Simple Start Sequence Initiation At Type 1 Promoters (in RNA Polymerase III Abortive And Retractive Initiation)

Participating genes (28): BDP1, BRF1, CRCP, GTF3A, GTF3C1, GTF3C2, GTF3C3, GTF3C4, GTF3C5, GTF3C6, POLR1C, POLR1D, POLR2E, POLR2F, POLR2H, POLR2K, POLR2L, POLR3A, POLR3B, POLR3C, POLR3D, POLR3E, POLR3F, POLR3G, POLR3GL, POLR3H, POLR3K, TBP